Candidate Homo sapiens genes, from OCR of the figure and alias matching: USP8, TGM2, MTOR

Caption: Mechanism of Dioscin regulating autophagy in tumor cells. Dioscin regulates autophagy-related molecules LC3, p62, and Beclin1 through PI3K/AKT/mTOR signaling pathway, USP8, and TGM2
Paper: The anti-cancer activity of Dioscin: an update and future perspective. MengYue Wang, et al. Med Oncol. 2025 Feb 3;42(3). PMC11790812, F4
Pathway figure: Dioscin regulating autophagy in tumor cells
